Olfr293 (MGI:MGI:3030127)
GO-CAM causal activity model. Organism: Mus musculus.

Annotated activities:
- Or14c40 acts causally upstream of or within sensory perception of smell [sequence alignment: PMID 14611657]
- Or14c40 acts causally upstream of or within G protein-coupled receptor signaling pathway [sequence alignment: PMID 14611657]
- Or14c40 has olfactory receptor activity [sequence alignment: PMID 14611657]
Other statements:
- Or14c40 (located in membrane) [sequence alignment: PMID 14611657]